Glutamic Acid
Danio rerio, Comparative Toxicogenomics Database, MeSH D018698

Effects on cell and tissue processes:
- [4-bromo-2-(4-chlorophenyl)-5-(trifluoromethyl)-1H-pyrrole-3-carbonitrile affects amino acid biosynthetic process] which results in decreased abundance of Glutamic Acid, in Embryo, Nonmammalian (PMID 33027873)
- [bisphenol F affects amino acid metabolic process] which affects the abundance of Glutamic Acid, in Tissues (PMID 36152365)
- [mefentrifluconazole affects glutamate metabolic process] which affects the abundance of Glutamic Acid, in Liver (PMID 34999168)
- [Ethanol affects L-glutamate import] which results in decreased uptake of Glutamic Acid, in Brain (PMID 34728274)
- [[Cadmium co-treated with [Polyvinyl Chloride results in increased abundance of Microplastics]] affects metabolic process] which results in decreased abundance of Glutamic Acid, in Intestines (PMID 39288879)
- [[Polypropylenes results in increased abundance of Microplastics] which affects metabolic process] which results in decreased abundance of Glutamic Acid, in Intestines (PMID 39288879)
- [Aluminum Chloride results in increased neurotransmitter metabolic process] which results in increased abundance of Glutamic Acid, in Brain (PMID 35843305)
- [imidacloprid results in increased neurotransmitter metabolic process] which results in decreased abundance of Glutamic Acid, in Tissues (PMID 30954810)
- [O,O-diethyl O-3,5,6-trichloro-2-pyridyl phosphate results in increased neurotransmitter metabolic process] which results in decreased abundance of Glutamic Acid, in Tissues (PMID 30954810)
- [Pilocarpine results in increased neurotransmitter metabolic process] which results in decreased abundance of Glutamic Acid, in Tissues (PMID 30954810)
- [prothioconazole affects regulation of cellular amino acid metabolic process] which results in decreased abundance of Glutamic Acid, in Embryo, Nonmammalian (PMID 31574395)
